One subsystem of Nogales2020 - Genome-scale metabolic network of Pseudomonas putida (iJN1462) (BioModels BIOMD0000001093), a genome-scale metabolic model of Pseudomonas putida: 31 reactions and 34 genes.
The model assigns no subsystems; reactions are grouped by the KEGG pathway of their KEGG reaction, so a group may be only a fragment of its pathway.

1. Cob(I)alamin adenosyltransferase, EC 2.5.1.17
   ATP + Cob(I)alamin + H+ <-> Adenosylcobalamin + Inorganic triphosphate  (cytosol)
   Genes: cobO [PP_1672]

2. Ferrochelatase, EC 4.99.1.1
   Fe2+ + Protoporphyrin -> 2 H+ + Protoheme  (cytosol)
   Genes: hemH [PP_0744]

3. Heme O synthase, EC 2.5.1.-
   Farnesyl diphosphate + H2O + Protoheme -> Heme O + Diphosphate  (cytosol)
   Genes: cyoE [PP_0816] or PP_0110

4. Ferroxidase, EC 1.16.3.1
   4 Fe2+ + 4 H+ + O2 -> 4 Iron (Fe3+) + 2 H2O  (periplasm)
   Genes: copA-II [PP_5380] or copA-I [PP_2205] or bfr-II [PP_1082]

5. Nicotinate-nucleotide dimethylbenzimidazole phosphoribosyltransferase, EC 2.4.2.21
   5,6-Dimethylbenzimidazole + Nicotinate D-ribonucleotide -> N1-(5-Phospho-alpha-D-ribosyl)-5,6-dimethylbenzimidazole + H+ + Nicotinate  (cytosol)
   Genes: cobU [PP_1679]

6. Alpha-ribazole 5-phosphate phosphatase, EC 3.1.3.73
   N1-(5-Phospho-alpha-D-ribosyl)-5,6-dimethylbenzimidazole + H2O -> Phosphate + N1-(alpha-D-ribosyl)-5,6-dimethylbenzimidazole  (cytosol)
   Genes: PP_1680

7. Adenosylcobalamin 5'-phosphate synthase, EC 2.7.8.26
   Adenosine-GDP-cobinamide + N1-(alpha-D-ribosyl)-5,6-dimethylbenzimidazole -> Adenosylcobalamin + GMP + H+  (cytosol)
   Genes: cobS [PP_1681]

8. Precorrin-3B C17-methyltransferase, EC 2.1.1.131
   S-Adenosyl-L-methionine + Precorrin 3B -> S-Adenosyl-L-homocysteine + 3 H+ + Precorrin 4  (cytosol)
   Genes: cobJ [PP_4826]

9. Precorrin-4 C11-methyltransferase, EC 2.1.1.133
   S-Adenosyl-L-methionine + Precorrin 4 -> S-Adenosyl-L-homocysteine + H+ + Precorrin 5  (cytosol)
   Genes: cobM [PP_3410]

10. Precorrin 5 <=> Precorrin 6X, EC 2.1.1.152
   S-Adenosyl-L-methionine + H2O + Precorrin 5 -> Acetate + S-Adenosyl-L-homocysteine + H+ + Precorrin 6A  (cytosol)
   Genes: PP_3763

11. Precorrin-6A reductase, EC 1.3.1.54
   H+ + NADPH + Precorrin 6A -> NADP+ + Precorrin 6B  (cytosol)
   Genes: cobK [PP_4832]

12. Precorrin-6Y C5,15-methyltransferase (decarboxylating), EC 2.1.1.132
   2 S-Adenosyl-L-methionine + Precorrin 6B -> 2 S-Adenosyl-L-homocysteine + CO2 + 2 H+ + Precorrin 8  (cytosol)
   Genes: cobL [PP_4830]

13. Precorrin-8X methylmutase, EC 5.4.99.61
   H+ + Precorrin 8 -> Hydrogenobyrinate  (cytosol)
   Genes: cobH [PP_4828]

14. Adenosylcobinamide-phosphate synthase, EC 6.3.1.10
   Adenosyl-cobyric acid + 1-Aminopropan-2-ol + ATP -> Adenosyl cobinamide + ADP + H+ + Phosphate  (cytosol)
   Genes: cobC [PP_1676] and cobD [PP_1675]

15. Adenosyl cobinamide kinase, EC 2.7.1.156
   Adenosyl cobinamide + ATP -> Adenosyl cobinamide phosphate + ADP + H+  (cytosol)
   Genes: cobP [PP_1678]

16. Adenosyl cobinamide phosphate guanyltransferase, EC 2.7.7.62
   Adenosyl cobinamide phosphate + GTP + H+ -> Adenosine-GDP-cobinamide + Diphosphate  (cytosol)
   Genes: cobP [PP_1678]

17. Adenosylcobinamide-phosphate synthase, EC 6.3.1.10
   Adenosyl-cobyric acid + D-1-Aminopropan-2-ol O-phosphate + ATP -> Adenosyl cobinamide phosphate + ADP + H+ + Phosphate  (cytosol)
   Genes: cobC [PP_1676] and cobD [PP_1675]

18. Cobaltochelatase, EC 6.6.1.2
   ATP + Co2+ + H2O + Hydrogenobyrinate a,c diamide -> ADP + Cob(II)yrinate a,c diamide + 2 H+ + Phosphate  (cytosol)
   Genes: cobN [PP_3507]

19. Oxygen Independent coproporphyrinogen-III oxidase, EC 1.3.98.3, 1.3.99.22
   2 S-Adenosyl-L-methionine + Coproporphyrinogen III -> 2 CO2 + 2 5'-Deoxyadenosine + 2 L-Methionine + Protoporphyrinogen IX  (cytosol)
   Genes: hemN [PP_4264]

20. Glutamate-1-semialdehyde aminotransferase, EC 5.4.3.8
   L-Glutamate 1-semialdehyde <-> 5-Amino-4-oxopentanoate  (cytosol)
   Genes: hemL [PP_4784]

21. Porphobilinogen synthase, EC 4.2.1.24
   2 5-Amino-4-oxopentanoate -> 2 H2O + H+ + Porphobilinogen  (cytosol)
   Genes: hemBB [PP_3322] or hemB [PP_2913]

22. Hydroxymethylbilane synthase, EC 2.5.1.61, 4.3.1.8
   H2O + 4 Porphobilinogen -> Hydroxymethylbilane + 4 Ammonium  (cytosol)
   Genes: hemC [PP_0186]

23. Uroporphyrinogen-III synthase, EC 4.2.1.75
   Hydroxymethylbilane -> H2O + Uroporphyrinogen III  (cytosol)
   Genes: hemD [PP_0187]

24. Uroporphyrinogen methyltransferase, EC 2.1.1.107
   2 S-Adenosyl-L-methionine + Uroporphyrinogen III -> 2 S-Adenosyl-L-homocysteine + Dihydrosirohydrochlorin + H+  (cytosol)
   Genes: cobA [PP_2090] or cysG [PP_3999] or PP_0188

25. Precorrin-2 C20-methyltransferase, EC 2.1.1.130
   S-Adenosyl-L-methionine + Dihydrosirohydrochlorin -> S-Adenosyl-L-homocysteine + H+ + Precorrin 3 A  (cytosol)
   Genes: cobI [PP_4827]

26. Sirohydrochlorin dehydrogenase (NAD), EC 1.3.1.76
   Dihydrosirohydrochlorin + NAD+ -> H+ + NADH + Sirohydrochlorin  (cytosol)
   Genes: cysG [PP_3999]

27. Sirohydrochlorin ferrochelatase, EC 4.99.1.4
   Fe2+ + Sirohydrochlorin -> 3 H+ + Siroheme  (cytosol)
   Genes: cysG [PP_3999]

28. Uroporphyrinogen decarboxylase (uroporphyrinogen III), EC 4.1.1.37
   4 H+ + Uroporphyrinogen III -> 4 CO2 + Coproporphyrinogen III  (cytosol)
   Genes: hemE [PP_5074]

29. Coproporphyrinogen oxidase (O2 required), EC 1.3.3.3
   Coproporphyrinogen III + 2 H+ + O2 -> 2 CO2 + 2 H2O + Protoporphyrinogen IX  (cytosol)
   Genes: hemF [PP_0073]

30. Glutamyl-tRNA reductase, EC 1.2.1.70
   L-Glutamyl-tRNA(Glu) + H+ + NADPH -> L-Glutamate 1-semialdehyde + NADP+ + TRNA (Glu)  (cytosol)
   Genes: hemA [PP_0732]

31. Glutamyl-tRNA synthetase, EC 6.1.1.17, 6.1.1.24
   ATP + L-Glutamate + TRNA (Glu) -> AMP + L-Glutamyl-tRNA(Glu) + Diphosphate  (cytosol)
   Genes: gltX [PP_1977]

Subsystem: Porphyrin and chlorophyll metabolism